R 59949
Rattus norvegicus, Comparative Toxicogenomics Database, MeSH C058544

Interactions in context:
- R 59949 inhibits the reaction [AGT protein results in increased phosphorylation of AKT1 protein] (PMID 15525798)
- R 59949 inhibits the reaction [Phosphatidic Acids results in increased phosphorylation of AKT1 protein] (PMID 15525798)
- R 59949 inhibits the reaction [rhodioloside promotes the reaction [cobaltous chloride results in increased expression of and affects the localization of HIF1A protein]] (PMID 21499890)

Effects on cell and tissue processes:
- R 59949 inhibits the reaction [rhodioloside inhibits the reaction [cobaltous chloride results in increased positive regulation of apoptotic process]], in Cerebral Cortex, Neurons, Cells, Cultured (PMID 21499890)
- R 59949 inhibits the reaction [rhodioloside inhibits the reaction [cobaltous chloride results in increased positive regulation of reactive oxygen species biosynthetic process]], in Cerebral Cortex, Neurons, Cells, Cultured (PMID 21499890)
